MNXR191229: CDP-ethanolamine:N-acylsphingosine ethanolaminephosphotransferase

Reaction: CMP + an N-acylsphing-4-enine 1-phosphoethanolamine = CDP-ethanolamine + Ceramide
Not balanced or not checked.
EC numbers: 2.7.8.-

The same reaction in each source database:
- ModelSEED rxn01092 (CDP-ethanolamine:N-acylsphingosine ethanolaminephosphotransferase; R01503): Ceramide + CDPethanolamine = CMP + H+ + Ceramide phosphoethanolamine
